# Shikimate kinase (gene AROK, UniProt Q1JGC2, HMDBP12900); also called SK

Organism: Streptococcus pyogenes MGAS10270
EC: 2.7.1.71
Specific function: Catalyzes the specific phosphorylation of the 3-hydroxyl group of shikimic acid using ATP as a cosubstrate.
Domains: SKI (PF01202)

## Pathways
Biosynthesis of amino acids (map01230); Biosynthesis of secondary metabolites (map01110); chorismate biosynthesis; Phenylalanine, tyrosine and tryptophan biosynthesis (map00400)

## Associated metabolites
D-Erythrose

## Gene Ontology
Biological process: cellular amino acid biosynthetic process; aromatic amino acid family biosynthetic process; chorismate biosynthetic process
Cellular component: cytoplasm
Molecular function: magnesium ion binding; ATP binding; shikimate kinase activity

## References
PMID 16636287